MNXR179616: RXNQT-4149

Reaction: CPDQT-10 = CPDQT-9 + phosphate
Not balanced or not checked.
Compounds:
- CPDQT-10 (MNXM507098; seedM:cpd29740)
- CPDQT-9 (MNXM507107; seedM:cpd29745)
- phosphate (MNXM9; chebi:43474), HO4P, charge -2, SMILES [H]OP(=O)([O-])[O-]

The same reaction in each source database:
- ModelSEED rxn31058 (RXNQT-4149; reac_1268): Phosphate + CPDQT-9 = CPDQT-10
